2-hydroxy-2-methylbutyronitrile (cpd28728) in ModelSEED biochemistry

formula C5H9NO, charge 0, mass 99.132

Formed in:
- H2O + Lotaustralin <=> beta-D-Glucose + 2-hydroxy-2-methylbutyronitrile (rxn32005, EC 3.2.1.21)
- 2-hydroxy-2-methylbutyronitrile [inside] <=> 2-hydroxy-2-methylbutyronitrile [outside] (rxn33153)
Consumed in:
- UDP-glucose + 2-hydroxy-2-methylbutyronitrile <=> UDP + H+ + Lotaustralin (rxn32197, EC 2.4.1.63)